PITPNA: pathway-derived functional interactions
Reactome functional interaction network. Organism: Homo sapiens.

PITPNA acts on [activation] PLCG1.
PITPNA is acted on by [activation, same complex, shared input] DCC, NTN1.